Organism: Dorea formicigenerans ATCC 27755
Source: RegPrecise 3
Regulator type: RNA regulatory element
Size: 9 genes in 3 operons
Method: comparative genomics reconstruction; positions are relative to the first gene's start codon

Regulated operons:
Operon thiS-thiG-thiH
  Element: TTGTAAATAAAAGGG... at -346 (score 57.1)
  thiS (DORFOR_02215): Thiamine biosynthesis protein ThiS
  thiG (DORFOR_02214): Thiazole biosynthesis protein ThiG
  thiH (DORFOR_02213): Thiazole biosynthesis protein ThiH
Operon thiC
  Element: AATTACATACGGGGA... at -220 (score 58.2)
  thiC (DORFOR_01676): Thiamin biosynthesis protein ThiC
Operon thiM-thiE-COG0637-thiD-cytX
  Element: ACAACAGGGGGCTTG... at -166 (score 48.8)
  thiM (DORFOR_02060): Hydroxyethylthiazole kinase (EC 2.7.1.50)
  thiE (DORFOR_02061): Thiamin-phosphate pyrophosphorylase (EC 2.5.1.3)
  COG0637 (DORFOR_02062): hypothetical phosphatase/hydrolase
  thiD (DORFOR_02063): Phosphomethylpyrimidine kinase (EC 2.7.4.7)
  cytX (DORFOR_02064): Predicted hydroxymethylpyrimidine transporter CytX

Regulon: TPP regulon
Biological process: Thiamine biosynthesis
Effector: Thiamine pyrophosphate
Regulator family: RF00059
Regulog: TPP - Clostridia-3
